SynGO synapse annotation of Rpl23a
GO-CAM causal activity model. Organism: Mus musculus.
Rationale: Suppl. Table S1 row 3380. Experimental description: "In-depth protein profiling of the postsynaptic density from mouse hippocampus using data-independent acquisition proteomics."

Annotated activities:
1. activity of Rpl23a [PMID 25211037]
   occurs in: synapse (part of hippocampal formation) [PMID 25211037]

Gene products: Rpl23a